(Gal)1 (GlcNAc)1 (Ser)1
KEGG glycan G12484

## Properties
Mass: 365.3 (Ser)
Composition: (Gal)1 (GlcNAc)1 (Ser)1

## Cross-references
CCSD
:
12820
12821
42067
43940
44474
45639
GlyTouCan:
G79333MY
JCGGDB:
JCGG-STR026084
